ULA1 (SGD:S000005924)
Organism: Saccharomyces cerevisiae S288C
Type: Gene Ontology causal activity model

Annotated activities:
- ULA1 has NEDD8 activating enzyme activity [direct assay: PMID 9545234]
- ULA1 acts in protein neddylation [direct assay: PMID 9545234]
Other statements:
- ULA1 has no recorded location [no data found: GO_REF:0000015]